Peptidoglycan Biosynthesis (SEED subsystem)

Functional roles, each with the reactions it catalyses.

Glutamine synthetase type I (EC 6.3.1.2)
  ATP + NH3 + L-Glutamate <=> ADP + Phosphate + L-Glutamine + H+ (rxn00187)
  ATP + NH3 + Undecaprenyl-diphospho-N-acetylmuramoyl-(N-acetylglucosamine)-L-alanyl-D-glutamyl-L-lysyl-D-alanyl-D-alanine <=> ADP + Phosphate + H+ + Undecaprenyl-diphospho-N-acetylmuramoyl-(N-acetylglucosamine)-L-alanyl-D-glutaminyl-L-lysyl-D-alanyl-D-alanine (rxn03406)
  ATP + NH3 + Undecaprenyl-diphospho-N-acetylmuramoyl-(N-acetylglucosamine)-L-alanyl-gamma-D-glutamyl-L-lysyl-D-alanyl-D-alanine <=> ADP + Phosphate + H+ + Undecaprenyl-diphospho-N-acetylmuramoyl-(N-acetylglucosamine)-L-alanyl-D-isoglutaminyl-L-lysyl-D-alanyl-D-alanine (rxn03407)
  ATP + NH3 + Undecaprenyl-diphospho-N-acetylmuramoyl--N-acetylglucosamine-L-ala-D-glu-meso-2-6-diaminopimeloyl-D-ala-D-ala <=> ADP + Phosphate + H+ + Undecaprenyl-diphospho-N-acetylmuramoyl-(N-acetylglucosamine)-L-alanyl-D-glutaminyl-meso-2,6-diaminopimeloyl-D-alanyl-D-alanine (rxn03409)
Glutamine synthetase type II, eukaryotic (EC 6.3.1.2)
  ATP + NH3 + L-Glutamate <=> ADP + Phosphate + L-Glutamine + H+ (rxn00187)
Glutamine synthetase type III, GlnN (EC 6.3.1.2)
  ATP + NH3 + L-Glutamate <=> ADP + Phosphate + L-Glutamine + H+ (rxn00187)
Glutamine synthetase, clostridia type (EC 6.3.1.2)
  ATP + NH3 + L-Glutamate <=> ADP + Phosphate + L-Glutamine + H+ (rxn00187)
Putative glutamine synthetase, Rickettsiales type (EC 6.3.1.2)
  ATP + NH3 + L-Glutamate <=> ADP + Phosphate + L-Glutamine + H+ (rxn00187)
Glutamate racemase (EC 5.1.1.3)
  L-Glutamate <=> D-Glutamate (rxn00193)
UDP-N-acetylmuramoylalanine--D-glutamate ligase (EC 6.3.2.9)
  ATP + D-Glutamate + UDP-N-acetylmuramoyl-L-alanine <=> ADP + Phosphate + H+ + UDP-N-acetylmuramoyl-L-alanyl-D-glutamate (rxn02008)
UDP-N-acetylmuramoylalanyl-D-glutamate--2,6-diaminopimelate ligase (EC 6.3.2.13)
  ATP + meso-2,6-Diaminopimelate + UDP-N-acetylmuramoyl-L-alanyl-D-glutamate <=> ADP + Phosphate + H+ + UDP-N-acetylmuramoyl-L-alanyl-D-gamma-glutamyl-meso-2-6-diaminopimelate (rxn02011)
Glucosamine-1-phosphate N-acetyltransferase (EC 2.3.1.157)
  UTP + H+ + N-Acetyl-D-glucosamine1-phosphate <=> PPi + UDP-N-acetylglucosamine (rxn00293)
  Acetyl-CoA + D-Glucosamine1-phosphate <=> CoA + H+ + N-Acetyl-D-glucosamine1-phosphate (rxn03638)
N-acetylglucosamine-1-phosphate uridyltransferase (EC 2.7.7.23)
  UTP + H+ + N-Acetyl-D-glucosamine1-phosphate <=> PPi + UDP-N-acetylglucosamine (rxn00293)
  Acetyl-CoA + D-Glucosamine1-phosphate <=> CoA + H+ + N-Acetyl-D-glucosamine1-phosphate (rxn03638)
N-acetylglucosamine-1-phosphate uridyltransferase eukaryotic (EC 2.7.7.23)
  UTP + H+ + N-Acetyl-D-glucosamine1-phosphate <=> PPi + UDP-N-acetylglucosamine (rxn00293)
UDP-N-acetylglucosamine 1-carboxyvinyltransferase (EC 2.5.1.7)
  UDP-N-acetylglucosamine + Phosphoenolpyruvate <=> Phosphate + UDP-N-acetylglucosamine enolpyruvate (rxn00461)
UDP-N-acetylenolpyruvoylglucosamine reductase (EC 1.1.1.158)
  NADPH + H+ + UDP-N-acetylglucosamine enolpyruvate => NADP + UDP-MurNAc (rxn02285)
UDP-N-acetylmuramate--alanine ligase (EC 6.3.2.8)
  ATP + L-Alanine + UDP-MurNAc <=> ADP + Phosphate + H+ + UDP-N-acetylmuramoyl-L-alanine (rxn02286)
Phospho-N-acetylmuramoyl-pentapeptide-transferase (EC 2.7.8.13)
  Undecaprenylphosphate + UDPMurAc(oyl-L-Ala-D-gamma-Glu-L-Lys-D-Ala-D-Ala) <=> UMP + MurAc(oyl-L-Ala-D-gamma-Glu-L-Lys-D-Ala-D-Ala)-diphospho- undecaprenol (rxn03903)
  Undecaprenylphosphate + UDP-N-acetylmuramoyl-L-alanyl-D-glutamyl-6-carboxy-L-lysyl-D-alanyl- D-alanine <=> UMP + Undecaprenyl-diphospho-N-acetylmuramoyl-L-alanyl-D-glutamyl-meso-2-6-diaminopimeloyl-D-alanyl-D-alanine (rxn03904)
UDP-N-acetylglucosamine--N-acetylmuramyl-(pentapeptide) pyrophosphoryl-undecaprenol N-acetylglucosamine transferase (EC 2.4.1.227)
  UDP-N-acetylglucosamine + Undecaprenyl-diphospho-N-acetylmuramoyl-L-alanyl-D-glutamyl-meso-2-6-diaminopimeloyl-D-alanyl-D-alanine <=> UDP + H+ + Undecaprenyl-diphospho-N-acetylmuramoyl--N-acetylglucosamine-L-ala-D-glu-meso-2-6-diaminopimeloyl-D-ala-D-ala (rxn03408)
  UDP-N-acetylglucosamine + MurAc(oyl-L-Ala-D-gamma-Glu-L-Lys-D-Ala-D-Ala)-diphospho- undecaprenol <=> UDP + H+ + Undecaprenyl-diphospho-N-acetylmuramoyl-(N-acetylglucosamine)-L-alanyl-gamma-D-glutamyl-L-lysyl-D-alanyl-D-alanine (rxn03933)
Multimodular transpeptidase-transglycosylase (EC 2.4.1.129) (EC 3.4.-.-)
  Undecaprenyl-diphospho-N-acetylmuramoyl--N-acetylglucosamine-L-ala-D-glu-meso-2-6-diaminopimeloyl-D-ala-D-ala + Peptidoglycan polymer (n-1 subunits) <=> H+ + Bactoprenyl diphosphate + Peptidoglycan polymer (n subunits) (rxn10199)

Class: Cell Wall and Capsule